Reaction: pyruvate + Nucleoside triphosphate = NDP + phosphoenolpyruvate
Not balanced or not checked.
Compounds:
- pyruvate (MNXM23; chebi:15361), C3H3O3, charge -1, SMILES CC(=O)C(=O)[O-]
- Nucleoside triphosphate (MNXM729016; keggC:C00201), C5H12O13P3*, charge 0, SMILES [*][C@@H]1O[C@H](COP(=O)(O)OP(=O)(O)OP(=O)(O)O)[C@@H](O)[C@H]1O
- NDP (MNXM735702; keggC:C00454), C5H11O10P2*, charge 0, SMILES [*][C@@H]1O[C@H](COP(=O)(O)OP(=O)(O)O)[C@@H](O)[C@H]1O
- phosphoenolpyruvate (MNXM73; chebi:58702), C3H2O6P, charge -3, SMILES C=C(OP(=O)([O-])[O-])C(=O)[O-]

The same reaction in each source database:
- KEGG: Nucleoside triphosphate + Pyruvate <=> NDP + Phosphoenolpyruvate

Names: NTP:pyruvate O2-phosphotransferase; pyruvate kinase
EC numbers: 2.7.1.40 (pyruvate kinase)
Source identifiers: KEGG R02320
MetaNetX MNXR147612
